RHEA:62124: a 2'-deoxyribonucleoside 5'-phosphate + GTP = a 2'-deoxyribonucleoside 5'-diphosphate + GDP

Left side:
- a 2'-deoxyribonucleoside 5'-phosphate [2'-deoxynucleoside 5'-monophosphate(2−)]: CHEBI:65317; formula C5H8O6PR, charge -2; SMILES *[C@H]1C[C@H](O)[C@@H](COP(=O)([O-])[O-])O1
- GTP [GTP(4−)]: CHEBI:37565; formula C10H12N5O14P3, charge -4; SMILES Nc1nc2c(ncn2[C@@H]2O[C@H](COP(=O)([O-])OP(=O)([O-])OP(=O)([O-])[O-])[C@@H](O)[C@H]2O)c(=O)[nH]1
Right side:
- a 2'-deoxyribonucleoside 5'-diphosphate [2'-deoxyribonucleoside 5'-diphosphate(3−)]: CHEBI:73316; formula C5H8O9P2R, charge -3; SMILES *[C@H]1C[C@H](O)[C@@H](COP(=O)([O-])OP(=O)([O-])[O-])O1
- GDP [GDP(3−)]: CHEBI:58189; formula C10H12N5O11P2, charge -3; SMILES Nc1nc2c(ncn2[C@@H]2O[C@H](COP(=O)([O-])OP(=O)([O-])[O-])[C@@H](O)[C@H]2O)c(=O)[nH]1
Reaction SMILES (left to right): *[C@H]1C[C@H](O)[C@@H](COP(=O)([O-])[O-])O1.NC1=NC2=C(N=CN2[C@@H]2O[C@H](COP(=O)([O-])OP(=O)([O-])OP(=O)([O-])[O-])[C@@H](O)[C@H]2O)C(=O)N1>>*[C@H]1C[C@H](O)[C@@H](COP(=O)([O-])OP(=O)([O-])[O-])O1.NC1=NC2=C(N=CN2[C@@H]2O[C@H](COP(=O)([O-])OP(=O)([O-])[O-])[C@@H](O)[C@H]2O)C(=O)N1
Status: approved, chemically balanced.
Gene Ontology function: GO:0106369 deoxynucleoside phosphate kinase activity, GTP as phosphate donor
General form of 2 reaction(s):
- dGMP + GTP = dGDP + GDP (RHEA:62136)
- dTMP + GTP = dTDP + GDP (RHEA:62140)
